PRNP: pathway-derived functional interactions
Reactome functional interaction network. Organism: Homo sapiens.

- PRNP is acted on by [activation, predicted] HSPA5.
- PRNP is acted on by [activation] BCL2, DNAJB6, GFAP, LAMA3, LAMA5, LAMC1, LAMC2, RPSA.
- PRNP is acted on by [expression control] BCL11A, CTCF, EP300, MEF2A, MEF2C, NFKB1, PAX5, RFX5, RXRA, SPI1, STAT3.
- PRNP is functionally linked, without direction, to [same complex, shared input] BAG6, GET3, GET4, GPC1, NCAM1, SGTA, UBL4A.